Pathway figure: LncRNAs regulate chemoresistance through cancer cell stemness
Paper: Long non-coding RNAs towards precision medicine in gastric cancer: early diagnosis, treatment, and drug resistance. Li Yuan, et al. Mol Cancer. 2020;19:96. PMC7251695, F3
Candidate Homo sapiens genes, from OCR of the figure and alias matching: MACC1-AS1, BCAR4, CTNNB1, KLF4, SOX9, NANOG, SOX2
Candidate Mus musculus genes, from OCR of the figure and alias matching: Ctnnb1, Klf4, Kif4, Myc, Sox9, Nanog, Sox2

Caption: LncRNAs regulate chemoresistance through cancer cell stemness. ①-③ LncRNAs act as a ceRNA, directly bind to mRNAs or proteins, and regulate cancer cell stemness and multidrug resistance (MDR) by modulating stemness-related markers. ④ LncRNAs also regulate cancer cell stemness and MDR through modulating Wnt/β-catenin signaling pathway
